3-amino-1-methyl-5H-pyrido(4,3-b)indole
Bos taurus, Comparative Toxicogenomics Database, MeSH C019133

3-amino-1-methyl-5H-pyrido(4,3-b)indole results in decreased activity of protein:
- PARP1 (PMID 17072025)

3-amino-1-methyl-5H-pyrido(4,3-b)indole results in increased activity of protein:
- PARP1 (PMID 17072025)
